Complex: Hybg-HypDE Ni-hydrogenase maturation complex
Organism: Escherichia coli K-12
Complex Portal accession: CPX-5283

Required for the synthesis of the NiFe(CN)2(CO)bimetallic cofactor present in the active site of [NiFe]-hydrogenases (CPX-281, CPX-282, CPX-317). The hybG protein delivers Fe and CO2 to hypD, where CO is generated and the cyano groups are transferred to the iron by the HypEF complex (CPX-5281). The HypCDE complex delivers the Fe(CN)2CO group to the precursor of the hydrogenase large subunit.

Gene Ontology: protein-containing complex assembly (GO:0065003)

Components:
1. tetra-mu3-sulfido-tetrairon (CHEBI:49883)
2. hybG (Hydrogenase maturation factor HybG, UniProt P0AAM7)
3. hypD (Hydrogenase maturation factor HypD, UniProt P24192)
4. hypE (Carbamoyl dehydratase HypE, UniProt P24193)

Evidence: biological system reconstruction evidence based on inference from background scientific knowledge used in manual assertion (ECO:0005547)